# UDP-2-acetamido-4-(D-alanylamino)-2,4,6-trideoxy-alpha-D-glucose 2-epimerase
KEGG ortholog K24304
Symbol: lea5

[Reactions catalysed]
UDP-2-acetamido-4-(D-alanylamino)-2,4,6-trideoxy-alpha-D-glucopyranose <=> UDP-2-acetamido-4-(D-alanylamino)-2,4,6-trideoxy-alpha-D-mannopyranose (R12558)

[Pathways]
O-Antigen nucleotide sugar biosynthesis (map00541)
Metabolic pathways (map01100)
Biosynthesis of nucleotide sugars (map01250)

[Modules]
CMP-Leg5Ac7Ala biosynthesis, UDP-GlcNAc => CMP-Leg5Ac7Ala (M01012)

[Cross-references]
COG: COG0381

[References]
Li X et al. Structural and genetic characterization of the O-antigen of Escherichia coli O161 containing a derivative of a higher acidic diamino sugar, legionaminic acid. Carbohydr Res 345:1581-7 (2010) doi:10.1016/j.carres.2010.04.008
McDonald ND et al. Structural and functional characterization of a modified legionaminic acid involved in glycosylation of a bacterial lipopolysaccharide. J Biol Chem 293:19113-19126 (2018) doi:10.1074/jbc.RA118.004966
